Ortholog: 3-isopropylmalate/(R)-2-methylmalate dehydratase small subunit
KEGG ortholog K01704
Symbol: leuD, IPMI-S
EC: 4.2.1.33, 4.2.1.35

Reactions catalysed:
* (R)-2-Methylmalate <=> 2-Methylmaleate + H2O (R03896)
* 2-Methylmaleate + H2O <=> D-erythro-3-Methylmalate (R03898)
* alpha-Isopropylmalate <=> 2-Isopropylmaleate + H2O (R03968)
* (2R,3S)-3-Isopropylmalate <=> 2-Isopropylmaleate + H2O (R04001)
* (2R,3S)-3-Isopropylmalate <=> alpha-Isopropylmalate (R10170)

Pathways:
* Valine, leucine and isoleucine biosynthesis (map00290)
* C5-Branched dibasic acid metabolism (map00660)
* Metabolic pathways (map01100)
* Biosynthesis of secondary metabolites (map01110)
* 2-Oxocarboxylic acid metabolism (map01210)
* Biosynthesis of amino acids (map01230)

Modules:
* Leucine biosynthesis, 2-oxoisovalerate => 2-oxoisocaproate (M00432)
* Isoleucine biosynthesis, pyruvate => 2-oxobutanoate (M00535)

Functional classification:
* Enzymes > 4. Lyases > 4.2  Carbon-oxygen lyases > 4.2.1  Hydro-lyases > 4.2.1.33  3-isopropylmalate dehydratase
* Enzymes > 4. Lyases > 4.2  Carbon-oxygen lyases > 4.2.1  Hydro-lyases > 4.2.1.35  (R)-2-methylmalate dehydratase
* Enzymes of 2-oxocarboxylic acid metabolism [br01601.html] > 2-Oxoacid chain elongation

Genes in model organisms:
* Arabidopsis thaliana (thale cress): AT2G43090
* Escherichia coli K-12 MG1655: leuD
* Bacillus subtilis subsp. subtilis 168: leuD
* Oryza sativa japonica (Japanese rice): 4330192
* Mycobacterium tuberculosis H37Rv: leuD
* Pseudomonas aeruginosa PAO1: leuD
* Synechocystis sp. PCC 6803: leuD

Cross-references:
* COG: COG0066
* GO: 0003861

References:
* Drevland RM et al. Enzymology and evolution of the pyruvate pathway to 2-oxobutyrate in Methanocaldococcus jannaschii. J Bacteriol 189:4391-400 (2007) doi:10.1128/JB.00166-07
